Target: PACRGL
Organism: Homo sapiens
Identifier: Q8N7B6
Protein name: PACRG-like protein

Regulation collected from pathway and interaction resources:
- hsa-miR-142-3p targets the mRNA of PACRGL [miRTarBase; PMID 32713345]
- hsa-miR-373-3p targets the mRNA of PACRGL [miRecords; PMID 15685193]
- hsa-miR-506 targets the mRNA of PACRGL [miRTarBase; PMID 32713345]

Intercellular roles and location: intracellular